# (D/LAraf)4
KEGG glycan G08519

## Properties
* Mass: 546.5
* Composition: (D/LAraf)4

## Cross-references
* CCSD
* GlyTouCan: G50112HZ
* JCGGDB: JCGG-STR006775
